Phenylalanine metabolism in Escherichia coli str. K-12 substr. W3110
Subsystem of iEC1372_W3110, a genome-scale metabolic model of Escherichia coli str. K-12 substr. W3110. It holds 1 reaction and 5 genes.
The model file names no subsystems; reactions are grouped by the subsystem or pathway that their identifiers have in BiGG, VMH, KEGG or MetaCyc, so a group may be only a fragment of its pathway.

- Hydrogen + O2 + Phenylacetyl-CoA -> 1,2-Dihydroxy-1,2-dihydrophenylacetyl-CoA in the cytosol. Phenylacetyl-CoA oxygenase/reductase, encoded by (paaA [Y7U_RS07300] and paaB [Y7U_RS07305] and Y7U_RS07310 and Y7U_RS07315 and Y7U_RS07320) or (paaA [Y7U_RS07300] and paaB [Y7U_RS07305] and Y7U_RS07310 and Y7U_RS07315). MetaNetX MNXR102613.